Pathway figure: Signaling pathways regulating the balance between follicular dormancy and activation in mammalian ovaries
Paper: Molecular mechanisms of folliculogenesis and oogenesis. Mohamed Aboul Ezz, et al. Syst Biol Reprod Med. 2026 Dec;72(1). PMC13110722, F3
Possible Homo sapiens genes, matched automatically to the figure's text: NPPC, CNP, NPR2, PDE3A, GC

Caption: Left panel: The PI3K/AKT/mTOR pathway is activated by growth factors, cytokines, and KIT ligand (KITL) binding to KIT receptors on the oocyte membrane. KIT/KITL signaling recruits phosphoinositide 3-kinase (PI3K), which converts phosphatidylinositol 4,5-bisphosphate (PIP2) to phosphatidylinositol 3,4,5-trisphosphate (PIP3) and activates protein kinase B (AKT). Activated AKT phosphorylates forkhead box O3 (FOXO3), promoting its cytoplasmic translocation and inactivation, and also phosphorylates tuberous sclerosis complex 1/2 (TSC1/TSC2), which inhibits the mammalian target of rapamycin complex 1 (mTORC1). These events collectively relieve follicular dormancy, enabling oocyte growth and follicular progression. Phosphatase and tensin homolog deleted on chromosome 10 (PTEN) opposes PI3K activity, preventing premature follicle activation. Right panel: In the active Hippo pathway, mammalian STE20-like protein kinases 1/2 (MST1/2) phosphorylate large tumor suppressor homologs 1/2 (LATS1/2), which in turn phosphorylate yes-associated protein (YAP) and transcriptional co-activator with PDZ-binding motif (TAZ). Phosphorylated YAP and TAZ are retained in the cytoplasm, preventing their interaction with transcriptional enhanced associate domain (TEAD) and maintaining follicular dormancy. When the ovary experiences tissue injury or mechanical stress, the Hippo pathway is disrupted, MST1/2 and LATS1/2 activity decreases, allowing YAP and TAZ to translocate into the nucleus, bind TEAD, and promote follicular activation
